hsa-miR-6893-5p
Homo sapiens, miRTarBase

Content: experimentally tested microRNA to target interactions; genes are those of the organism named

Weak evidence from HITS-CLIP, PMID 19536157 (11):
- ZNF555 (zinc finger protein 555)
- KLF13 (KLF transcription factor 13)
- YWHAZ (tyrosine 3-monooxygenase/tryptophan 5-monooxygenase activation protein zeta)
- PTK2B (protein tyrosine kinase 2 beta)
- PKNOX1 (PBX/knotted 1 homeobox 1)
- DLEU1 (deleted in lymphocytic leukemia 1)
- FZR1 (fizzy and cell division cycle 20 related 1)
- CFAP77 (cilia and flagella associated protein 77)
- RPP14 (ribonuclease P/MRP subunit p14)
- NLRC5 (NLR family CARD domain containing 5)
- IREB2 (iron responsive element binding protein 2)

Weak evidence from HITS-CLIP, PMID 21572407 (1):
COL13A1

Weak evidence from HITS-CLIP, PMID 22927820 (2):
EIF2AK2, SYT15

Weak evidence from HITS-CLIP, PMID 23313552 (107):
- ACOT2 (acyl-CoA thioesterase 2)
- AGTRAP (angiotensin II receptor associated protein)
- ALG10B (ALG10 alpha-1,2-glucosyltransferase B)
- ANKRD40 (ankyrin repeat domain 40)
- AP1S3 (adaptor related protein complex 1 subunit sigma 3)
- APOL6 (apolipoprotein L6)
- ARL10 (ARF like GTPase 10)
- AS3MT (arsenite methyltransferase)
- BCL2L15 (BCL2 like 15)
- BPNT1 (3'(2'), 5'-bisphosphate nucleotidase 1)
- C1orf174 (chromosome 1 open reading frame 174)
- C3 (complement C3)
- C5AR2 (complement C5a receptor 2)
- C6orf141 (chromosome 6 open reading frame 141)
- CACNG8 (calcium voltage-gated channel auxiliary subunit gamma 8)
- CAMLG (calcium modulating ligand)
- CCDC120 (coiled-coil domain containing 120)
- CDC73 (cell division cycle 73)
- CENPM (centromere protein M)
- CLCC1 (chloride channel CLIC like 1)
- CPE (carboxypeptidase E)
- CYB561 (cytochrome b561)
- CYCS (cytochrome c, somatic)
- DHODH (dihydroorotate dehydrogenase (quinone))
- DTD2 (D-aminoacyl-tRNA deacylase 2)
- EIF2S3 (eukaryotic translation initiation factor 2 subunit gamma)
- EIF3L (eukaryotic translation initiation factor 3 subunit L)
- ERN1 (endoplasmic reticulum to nucleus signaling 1)
- FYTTD1 (forty-two-three domain containing 1)
- GABPB1 (GA binding protein transcription factor subunit beta 1)
- GLUL (glutamate-ammonia ligase)
- GNS (glucosamine (N-acetyl)-6-sulfatase)
- GPKOW (G-patch domain and KOW motifs)
- GPRC5A (G protein-coupled receptor class C group 5 member A)
- GSTCD (glutathione S-transferase C-terminal domain containing)
- IFNAR2 (interferon alpha and beta receptor subunit 2)
- KIAA1328 (KIAA1328)
- MICA (MHC class I polypeptide-related sequence A)
- MICOS10 (mitochondrial contact site and cristae organizing system subunit 10)
- MLEC (malectin)
- MOB3A (MOB kinase activator 3A)
- MRNIP (MRN complex interacting protein)
- MRPS30 (mitochondrial ribosomal protein S30)
- MSANTD4 (Myb/SANT DNA binding domain containing 4 with coiled-coils)
- MSL2 (MSL complex subunit 2)
- MXRA7 (matrix remodeling associated 7)
- MYH9 (myosin heavy chain 9)
- NDUFS5 (NADH:ubiquinone oxidoreductase subunit S5)
- NEK4 (NIMA related kinase 4)
- NEK9 (NIMA related kinase 9)
- NOTO (notochord homeobox)
- NPR1 (natriuretic peptide receptor 1)
- NUP210 (nucleoporin 210)
- OSBPL2 (oxysterol binding protein like 2)
- PACS2 (phosphofurin acidic cluster sorting protein 2)
- PAK1IP1 (PAK1 interacting protein 1)
- PARP2 (poly(ADP-ribose) polymerase 2)
- PDP2 (pyruvate dehydrogenase phosphatase catalytic subunit 2)
- PER2 (period circadian regulator 2)
- PIGR (polymeric immunoglobulin receptor)
- PLA2G4A (phospholipase A2 group IVA)
- PLCXD1 (phosphatidylinositol specific phospholipase C X domain containing 1)
- PLEKHG2 (pleckstrin homology and RhoGEF domain containing G2)
- POLR1E (RNA polymerase I subunit E)
- POPDC1 (popeye domain cAMP effector 1)
- PSMC4 (proteasome 26S subunit, ATPase 4)
- PTBP2 (polypyrimidine tract binding protein 2)
- PURB (purine rich element binding protein B)
- QDPR (quinoid dihydropteridine reductase)
- RGS9BP (regulator of G protein signaling 9 binding protein)
- RHOG (ras homolog family member G)
- RNASEH2B (ribonuclease H2 subunit B)
- RNF115 (ring finger protein 115)
- SCARF1 (scavenger receptor class F member 1)
- SCNM1 (sodium channel modifier 1)
- SFT2D2 (SFT2 domain containing 2)
- SHOC2 (SHOC2 leucine rich repeat scaffold protein)
- SIKE1 (suppressor of IKBKE 1)
- SINHCAF (SIN3-HDAC complex associated factor)
- SIRAL2 (SIR2 antiphage like 2)
- SLC10A6 (solute carrier family 10 member 6)
- SLC24A4 (solute carrier family 24 member 4)
- SLC36A2 (solute carrier family 36 member 2)
- SLC60A1 (solute carrier family 60 member 1)
- SNRPD3 (small nuclear ribonucleoprotein D3 polypeptide)
- SOAT1 (sterol O-acyltransferase 1)
- SPAST (spastin)
- SPINDOC (spindlin interactor and repressor of chromatin binding)
- STEEP1 (STING1 ER exit protein 1)
- TANGO2 (transport and golgi organization 2 homolog)
- TCF23 (transcription factor 23)
- TFDP2 (transcription factor Dp-2)
- TMCO1 (transmembrane and coiled-coil domains 1)
- TMED4 (transmembrane p24 trafficking protein 4)
- TPM3 (tropomyosin 3)
- TSPYL1 (TSPY like 1)
- TTC21B (tetratricopeptide repeat domain 21B)
- UMPS (uridine monophosphate synthetase)
- WSB1 (WD repeat and SOCS box containing 1)
- XPO6 (exportin 6)
- ZBTB8B (zinc finger and BTB domain containing 8B)
- ZC3H4 (zinc finger CCCH-type containing 4)
- ZNF562 (zinc finger protein 562)
- ZNF566 (zinc finger protein 566)
- ZNF695 (zinc finger protein 695)
- ZNF99 (zinc finger protein 99)
- ZSWIM1 (zinc finger SWIM-type containing 1)

Weak evidence from HITS-CLIP, PMID 23706177 (10):
ABHD15 AGXT2 CASP8 EVC PAQR7 PPP1R15B SLC11A2 SLC15A1 SNRPD1 ZNF638

Weak evidence from HITS-CLIP, PMID 23824327 (115):
ABHD17B, AGBL5, ANGPT4, ANP32E, AQP6, ARSA, ARSK, BLOC1S3, BRIX1, BROX, CARD6, CASP16P, CCDC68, CCDC77, CDK19, CDKAL1, CENPN, CHORDC1, CLPB, CRKL, DCTN6, DNAJC10, ENAH, ERCC6L2, FBXW2,
FBXW8, FOSL2, FUT2, GGCX, GRSF1, HUS1, IPCEF1, IRF2BPL, IRGQ, KLHL23, KLHL26, LINC00598, LIPC, LY6G5B, LZIC, MAK, MANSC1, MBL2, MIDEAS, MPHOSPH8, MPPE1, MRPL49, MRPS16, MUC20, NDRG3,
NDUFA7, NHLRC2, NMUR1, NR2F6, NRXN3, NUP85, OGFRL1, OLFML2A, PATJ, PCDHA6, PDPN, PGAM5, PLCE1, POLR1G, PPEF2, PRRG4, PTRH2, RAB3B, RABAC1, RNF24, RPH3AL, RPL28, RPP38-DT, RRM2, SHOX,
SLC16A4, SLC29A4, SLC30A6, SMAD9, SMTNL2, SNX27, SSR1, STX7, SYNJ2BP, TBC1D19, THAP1, TIAL1, TLN1, TMEM59, TNPO3, TRAF1, TRAPPC2, TRPM7, UBXN2B, UGGT1, UTP15, VEGFB, WHAMM, ZC3H8, ZNF141,
ZNF43, ZNF451, ZNF500, ZNF581, ZNF583, ZNF607, ZNF623, ZNF665, ZNF674, ZNF681, ZNF749, ZNF766, ZNF770, ZNF783, ZNF891

Weak evidence from HITS-CLIP, PMID 24906430 (1):
NOP14

Weak evidence from HITS-CLIP, PMID 27418678 (17):
ARSD CASTOR2 CERS4 DARS1 FXN GABRB1 IFFO2 LPP MARVELD2 MATN3 NAA20 PTPN14 SLC25A53 STX4 TESPA1 TVP23C ZNF708

Weak evidence from HITS-CLIP, PMID 28735896 (1):
- KCNK5 (potassium two pore domain channel subfamily K member 5)

Weak evidence from PAR-CLIP, PMID 20371350 (6):
CPNE5, G3BP1, PTBP1, SCAMP2, SMC4, SOX11

Weak evidence from PAR-CLIP, PMID 21572407 (20):
AHCYL2, ATXN1, CBY3, EPM2AIP1, GOLIM4, HDGFL2, HEYL, HIF1A, IGF1R, MRE11, MRI1, ORC4, PPM1L, RBM38, SENP5, SLC17A5, SLC2A5, TENT4A, UBXN2A, XIAP

Weak evidence from PAR-CLIP, PMID 22012620 (5):
CDK18, GPR26, RAB15, TGFBR2, TPM4

Weak evidence from PAR-CLIP, PMID 22100165 (7):
- GSPT1 (G1 to S phase transition 1)
- MXI1 (MAX interactor 1, dimerization protein)
- MFSD8 (major facilitator superfamily domain containing 8)
- TMEM132E-DT (TMEM132E divergent transcript)
- SLC35E2A (solute carrier family 35 member E2A (pseudogene))
- ACAP2 (ArfGAP with coiled-coil, ankyrin repeat and PH domains 2)
- B4GALT7 (beta-1,4-galactosyltransferase 7)

Weak evidence from PAR-CLIP, PMID 22291592 (20):
- AGO1 (argonaute RISC component 1)
- ATP1B4 (ATPase Na+/K+ transporting family member beta 4)
- BAZ2A (bromodomain adjacent to zinc finger domain 2A)
- BTRC (beta-transducin repeat containing E3 ubiquitin protein ligase)
- EBI3 (Epstein-Barr virus induced 3)
- HOXC8 (homeobox C8)
- MAST3 (microtubule associated serine/threonine kinase 3)
- MRPL12 (mitochondrial ribosomal protein L12)
- PNMA8B (PNMA family member 8B)
- RBL1 (RB transcriptional corepressor like 1)
- SHROOM2 (shroom family member 2)
- SLC2A13 (solute carrier family 2 member 13)
- SNX17 (sorting nexin 17)
- TMEM151A (transmembrane protein 151A)
- TNFAIP2 (TNF alpha induced protein 2)
- TRIM39 (tripartite motif containing 39)
- TRIM73 (tripartite motif containing 73)
- TRIM74 (tripartite motif containing 74)
- VTI1B (vesicle transport through interaction with t-SNAREs 1B)
- ZNF546 (zinc finger protein 546)

Weak evidence from PAR-CLIP, PMID 23446348 (18):
ABCG8, ARHGAP11A, CDC14B, FAM168A, FERMT2, HACD2, IRAK3, IRAK4, MAP3K7, PEX26, PGPEP1, PRIM1, SLC25A45, STMP1, TMEM145, VPS26C, YIPF4, ZDHHC18

Weak evidence from PAR-CLIP, PMID 23592263 (149):
- BPTF (bromodomain PHD finger transcription factor)
- BTD (biotinidase)
- RESF1 (retroelement silencing factor 1)
- IQSEC2 (IQ motif and Sec7 domain ArfGEF 2)
- NCR3LG1 (natural killer cell cytotoxicity receptor 3 ligand 1)
- PDE7B (phosphodiesterase 7B)
- GABRR2 (gamma-aminobutyric acid type A receptor subunit rho2)
- SLC71A2 (solute carrier family 71 member 2)
- VPS37B (VPS37B subunit of ESCRT-I)
- DDX52 (DExD-box helicase 52)
- SNAP23 (synaptosome associated protein 23)
- GLG1 (golgi glycoprotein 1)
- RNF20 (ring finger protein 20)
- TBC1D25 (TBC1 domain family member 25)
- ZNF844 (zinc finger protein 844)
- ARHGAP1 (Rho GTPase activating protein 1)
- SLC35H1 (solute carrier family 35 member H1)
- MTMR10 (myotubularin related protein 10)
- ABCF1 (ATP binding cassette subfamily F member 1)
- TMED10 (transmembrane p24 trafficking protein 10)
- PLXNA1 (plexin A1)
- CYP4A11 (cytochrome P450 family 4 subfamily A member 11)
- KLLN (killin, p53 regulated DNA replication inhibitor)
- CCDC117 (coiled-coil domain containing 117)
- PRP4K (pre-mRNA processing factor kinase PRP4K)
- TIPIN (TIMELESS interacting protein)
- NOA1 (nitric oxide associated 1)
- SLFN12L (schlafen family member 12 like)
- HSD11B1L (hydroxysteroid 11-beta dehydrogenase 1 like)
- HSD3B7 (hydroxy-delta-5-steroid dehydrogenase, 3 beta- and steroid delta-isomerase 7)
- DTX2 (deltex E3 ubiquitin ligase 2)
- AGAP9 (ArfGAP with GTPase domain, ankyrin repeat and PH domain 9)
- MSANTD2 (Myb/SANT DNA binding domain containing 2)
- MLH1 (mutL homolog 1)
- TBX20 (T-box transcription factor 20)
- APAF1 (apoptotic peptidase activating factor 1)
- MPLKIP (M-phase specific PLK1 interacting protein)
- TNRC6B (trinucleotide repeat containing adaptor 6B)
- TASOR (transcription activation suppressor)
- CYP20A1 (cytochrome P450 family 20 subfamily A member 1)
- PRSS45P (serine protease 45, pseudogene)
- RNF157 (ring finger protein 157)
- B3GALNT2 (beta-1,3-N-acetylgalactosaminyltransferase 2)
- ZBTB7A (zinc finger and BTB domain containing 7A)
- PANK2 (pantothenate kinase 2)
- ZC3H6 (zinc finger CCCH-type containing 6)
- ADD2 (adducin 2)
- KLF2 (KLF transcription factor 2)
- TOR1AIP2 (torsin 1A interacting protein 2)
- CS (citrate synthase)
- SLC35F6 (solute carrier family 35 member F6)
- ZNF557 (zinc finger protein 557)
- BCAS4 (breast carcinoma amplified sequence 4)
- VPS33A (VPS33A core subunit of CORVET and HOPS complexes)
- CCDC125 (coiled-coil domain containing 125)
- CYP4A22 (cytochrome P450 family 4 subfamily A member 22)
- CFL2 (cofilin 2)
- CLCN5 (Cl-/H+ antiporter 5)
- ZNF527 (zinc finger protein 527)
- ZFP69B (ZFP69 zinc finger protein B)
- PFAS (phosphoribosylformylglycinamidine synthase)
- HASPIN (histone H3 associated protein kinase)
- TRIB3 (tribbles pseudokinase 3)
- LHPP (phospholysine phosphohistidine inorganic pyrophosphate phosphatase)
- SSBP2 (single stranded DNA binding protein 2)
- ARPP19 (cAMP regulated phosphoprotein 19)
- WNT7B (Wnt family member 7B)
- TMEM239 (transmembrane protein 239)
- LETMD1 (LETM1 domain containing 1)
- CES2 (carboxylesterase 2)
- MORN4 (MORN repeat containing 4)
- SAMD4B (sterile alpha motif domain containing 4B)
- PLLP (plasmolipin)
- KCTD5 (potassium channel tetramerization domain containing 5)
- RECK (reversion inducing cysteine rich protein with kazal motifs)
- SLC35F1 (solute carrier family 35 member F1)
- ZNRF3 (zinc and ring finger 3)
- SPPL2A (signal peptide peptidase like 2A)
- ZNF669 (zinc finger protein 669)
- CARNMT1 (carnosine N-methyltransferase 1)
- STARD3 (StAR related lipid transfer domain containing 3)
- MTFMT (mitochondrial methionyl-tRNA formyltransferase)
- SYT7 (synaptotagmin 7)
- SNX22 (sorting nexin 22)
- CALML3 (calmodulin like 3)
- SGPP2 (sphingosine-1-phosphate phosphatase 2)
- ANKRD42 (ankyrin repeat domain 42)
- TAF13 (TATA-box binding protein associated factor 13)
- ICMT (isoprenylcysteine carboxyl methyltransferase)
- UBE2B (ubiquitin conjugating enzyme E2 B)
- NUFIP2 (nuclear FMR1 interacting protein 2)
- RAB36 (RAB36, member RAS oncogene family)
- NF2 (NF2, moesin-ezrin-radixin like (MERLIN) tumor suppressor)
- PIM2 (Pim-2 proto-oncogene, serine/threonine kinase)
- PRICKLE4 (prickle planar cell polarity protein 4)
- AGO3 (argonaute RISC catalytic component 3)
- CCNF (cyclin F)
- FNDC3B (fibronectin type III domain containing 3B)
- ZNF788P (zinc finger family member 788, pseudogene)
- RARA (retinoic acid receptor alpha)
- SLC35E3 (solute carrier family 35 member E3)
- ATP13A4 (ATPase 13A4)
- B4GALT1 (beta-1,4-galactosyltransferase 1)
- ARIH2 (ariadne RBR E3 ubiquitin protein ligase 2)
- LIX1L (limb and CNS expressed 1 like)
- NPY4R (neuropeptide Y receptor Y4)
- ATXN7L3 (ataxin 7 like 3)
- CYP8B1 (cytochrome P450 family 8 subfamily B member 1)
- ZNF585B (zinc finger protein 585B)
- C10orf71 (chromosome 10 open reading frame 71)
- HAVCR2 (hepatitis A virus cellular receptor 2)
- KLHL18 (kelch like family member 18)
- CRTAP (cartilage associated protein)
- LAX1 (lymphocyte transmembrane adaptor 1)
- HAVCR1 (hepatitis A virus cellular receptor 1)
- RNF41 (ring finger protein 41)
- PTGES3L (prostaglandin E synthase 3 like)
- GXYLT2 (glucoside xylosyltransferase 2)
- HHIPL1 (HHIP like 1)
- ZNF639 (zinc finger protein 639)
- RPS19 (ribosomal protein S19)
- TXNDC16 (thioredoxin domain containing 16)
- ZMYM1 (zinc finger MYM-type containing 1)
- CHAC1 (ChaC glutathione specific gamma-glutamylcyclotransferase 1)
- ASB6 (ankyrin repeat and SOCS box containing 6)
- CNOT4 (CCR4-NOT transcription complex subunit 4)
- VPS35 (VPS35 retromer complex component)
- MLXIP (MLX interacting protein)
- TCEA3 (transcription elongation factor A3)
- EFNA1 (ephrin A1)
- C5orf24 (chromosome 5 open reading frame 24)
- ZSCAN29 (zinc finger and SCAN domain containing 29)
- ZNF786 (zinc finger protein 786)
- PCCB (propionyl-CoA carboxylase subunit beta)
- GDE1 (glycerophosphodiester phosphodiesterase 1)
- SMARCD1 (SWI/SNF related BAF chromatin remodeling complex subunit D1)
- FAM131B (family with sequence similarity 131 member B)
- DDA1 (DET1 and DDB1 associated 1)
- IL17RB (interleukin 17 receptor B)
- SDE2 (spliceosome associated SDE2)
- GTPBP10 (GTP binding protein 10)
- EGF (epidermal growth factor)
- ALOX15 (arachidonate 15-lipoxygenase)
- JADE2 (jade family PHD finger 2)
- TMEM184C (transmembrane protein 184C)
- PHYHIP (phytanoyl-CoA 2-hydroxylase interacting protein)
- HRNR (hornerin)
- ZNF609 (zinc finger protein 609)
- ZNF317 (zinc finger protein 317)

Weak evidence from PAR-CLIP, PMID 24398324 (5):
CAMSAP2, SERPINH1, SNTN, VANGL1, XBP1P1

Weak evidence from PAR-CLIP, PMID 26701625 (67):
ATXN1L, EIF1AD, TERF2, BCAP31, NDRG1, FOXK1, HOOK3, NONO, PTMS, KIAA0513, NBL1, CEP170B, CDCP1, MKNK2, ZNF496, PIGW, CALM3, TRMT5, MICOS10-NBL1, FDFT1, TSKU, MYO18A, SELENON, POLR2F, SLC29A1,
DLG5, HGS, SLC25A6, ESS2, ACVRL1, S100A16, H2AC11, NUDT8, SMOX, PPP1R13L, NFIC, HOXC11, LIMK1, USP22, GTF3C1, PRAG1, MAP2K7, THY1, B4GALNT1, BCL2L2-PABPN1, SSU72, PLEC, MLLT1, RANGAP1, PTPN9,
NCEH1, HMGN2, TIFA, MIDN, SEMA4B, NRGN, R3HDM4, COL1A1, CBX2, SRF, SBF1, E2F1, PTGES2, RETREG2, SNAPC3, ARHGAP35, NACC1

Weak evidence from PAR-CLIP, PMID 27292025 (103):
LPXN USP1 SFMBT2 FIBCD1 MISO1 IRAK2 VCAM1 TBCCD1 ZSCAN22 LETM1 SH3RF2 GNE POLR1A STEAP2 ETF1 MMS22L TSPAN14 PRXL2C HAUS3 POU4F1 TTL WT1 ARMH3 GNL3L IHO1
BLOC1S4 STYX TMEM170A PTK6 TEDDM1 PLXNA3 ABCB7 WFDC8 POFUT2 ULBP3 MDK SUSD1 USP6NL TRAPPC2B SURF4 ATM SHMT1 RASSF9 CGNL1 CTDSP2 GNAI3 ZNF490 MCM9 PTGR2 SERTAD1
SLC41A2 TRMT2B RFLNB DSN1 PHETA1 QSOX1 DYNC1LI2 RNF125 NUCB1 TIMELESS GINM1 PPIL4 NPFFR1 KIF3A ASPA KRTAP9-6 ZNF124 F2 SGSM2 SRSF7 CORO7 NDUFB11 CRPPA ZNF805 CHMP1B
HSD17B13 ZNF747 SESN1 C21orf58 SETD9 SMU1 HOMEZ NUDT7 ZNF440 BCKDK BRIP1 CARM1 TGS1 TBC1D24 RMDN1 ZNF101 RPL24 NBPF11 CD209 GTF3C6 FDXACB1 SH3BP2 QTRT2 BTLA FLCN
MYOM2 UTP11 RAD51
